Organism: Homo sapiens
Source: CORUM
Cell line: 293T cells
Purification: anti tag coimmunoprecipitation
Reference: PMID 19158078

Subunits (2):
- KLHL8 (kelch like family member 8): Kelch-like protein 8
- CUL3 (cullin 3): Cullin-3

Complex: Ubiquitin E3 ligase (CUL3, KLHL8)
Rapsyn, a postsynaptic protein required for clustering of nicotinic acetylcholine receptors (nAChRs) at the neuromuscular junction is polyubiquitinated by a KLHL8-containing E3 ligase.
Functions: cullin-RING ubiquitin ligase complex; proteasome-mediated ubiquitin-dependent protein catabolic process
